Sulfolipid biosynthesis in Cereibacter sphaeroides
Subsystem of Imam2013 - Metabolic network in Rhodobacter sphaeroides (iRsp1140) (BioModels MODEL1304240000), a genome-scale metabolic model of Cereibacter sphaeroides. It holds 2 reactions and 3 genes.

reaction | equation | compartment | EC | gene rule | PMID
RXN1405: UDP-sulfoquinovose synthase | UDP-glucose + Sulfite + H <=> UDP-6-sulfoquinovose + H2O | cytosol | - | RSP_2569 | -
RXN1406: SQDG synthase | UDP-6-sulfoquinovose + 1,2-Diacyl-sn-glycerol <=> Sulfoquinovosyldiacylglycerol + UDP + 2 H | cytosol | - | RSP_2567 and RSP_2568 | -

Genes: RSP_2569, RSP_2567, RSP_2568